MNXR203726: reaction in the MetaNetX namespace

Reaction: acetyl-CoA + 3-O-(beta-D-glucopyranosyl)-2alpha-hydroxyisomotiol = 3-O-(beta-D-glucopyranosyl)-2alpha-acetoxyisomotiol + CoA
Mass and charge balanced.

The same reaction in each source database:
- Rhea 83523: 3-O-(beta-D-glucopyranosyl)-2alpha-hydroxyisomotiol + acetyl-CoA = 3-O-(beta-D-glucopyranosyl)-2alpha-acetoxyisomotiol + CoA
